Hijacking HES1: Tumors Co-opt the Anti-differentiation Strategies of Quiescent Cells
Hijacking HES1: Tumors Co-opt the Anti-differentiation Strategies of Quiescent Cells. Liyun Sang, et al. Trends Mol Med. ;16(1):17-26. PMC2864914, F2

HES1 usually functions to inhibit differentiation in normal cells and tumors. HES1 is induced in quiescent cells, possibly through signaling from the notch pathway, the JNK pathway or other pathways. In cancer cells, HES1 upregulation likely occurs via the notch pathway or the hedgehog pathway. Small molecule inhibitors of the notch and hedgehog pathways have shown promise as anti-cancer agents possibly in part due to their effects on HES1. HES1 functions as a transcriptional repressor by interacting with histone deacetylases including HDAC1. HDACi’s have many cellular effects, including inhibition of HDAC1 activity and might thereby repress the effects of HES1. Agents that directly induce differentiation can also be effective as anti-cancer agents. Further, combinations of these agents can often be even more effective than the agents individually, possibly due to regulation of different sets of targets or a stronger regulation of key target genes.

Candidate Homo sapiens genes, from OCR of the figure and alias matching: HDAC3, SIRT6, PSEN1, HDAC5, SIRT7, NOTCH3, HDAC1, HDAC11, HDAC6, APH1A, NOTCH4, SIRT1, HDAC2, SIRT2, SIRT3, IHH, PSENEN, NOTCH1, NOTCH2, SIRT5, HDAC10, HDAC7, HDAC4, HES1, SIRT4, SHH, HDAC8, MAPK10, HDAC9, MAPK9, DHH, MAPK8
